Cephaloridine
Homo sapiens, Comparative Toxicogenomics Database, MeSH D002509

Interactions in context:
- Cephaloridine inhibits the reaction [SLC22A6 protein results in increased uptake of p-Aminohippuric Acid] (PMID 16098483)
- SLC22A6 protein results in increased uptake of Cephaloridine (PMID 16098483)
- Cephaloridine inhibits the reaction [SLC22A8 protein results in increased uptake of estrone sulfate] (PMID 16098483)
- SLC22A8 protein results in increased uptake of Cephaloridine (PMID 16098483)

Effects on cell and tissue processes:
- Cephaloridine results in decreased leukocyte chemotaxis, in Neutrophils, Cells, Cultured (PMID 7236361)
